MNXR170284: peptidyl-tRNA hydrolase

Reaction: a tRNA + an N-acyl-L-amino acid = an N-acyl-L-alpha-aminoacyl-tRNA + H2O
Not balanced or not checked.
Compounds:
- a tRNA (MNXM1089923; rheaG:10123)
- an N-acyl-L-amino acid (MNXM5839; chebi:59874), C3H2NO3*2, charge -1, SMILES [*]C(=O)N[C@@H]([*])C(=O)[O-]
- an N-acyl-L-alpha-aminoacyl-tRNA (MNXM1090773; rheaG:13883)
- H2O (WATER; mnx:WATER), H2O, charge 0, SMILES [H]O[H]
EC numbers: 3.1.1.29 (peptidyl-tRNA hydrolase)

The same reaction in each source database:
- Rhea 54448: an N-acyl-L-alpha-aminoacyl-tRNA + H2O = an N-acyl-L-amino acid + a tRNA + H(+)
